6-N-(4'-amino-L-glycero-beta-D-manno-heptosyl)-adenine (cpd47108) in ModelSEED biochemistry

formula C12H19N6O5, charge 1, mass 327.319; SMILES [NH3+][C@@H]1[C@H](O)[C@H](O)[C@@H](Nc2ncnc3[nH]cnc23)O[C@@H]1[C@@H](O)CO; InChIKey GJJCMVCAKHEDNS-VXGTYFAISA-O

MetaCyc CPD-25572

Formed in:
- L-Glutamate + 6-N-(4'-dehydro-L-glycero-beta-D-manno-heptosyl)-adenine <=> 2-Oxoglutarate + 6-N-(4'-amino-L-glycero-beta-D-manno-heptosyl)-adenine (rxn58044)
Consumed in:
- 6-N-(4'-amino-L-glycero-beta-D-manno-heptosyl)-adenine <=> SEP-327 (rxn58502)